Pathway figure: Non-covalent assembly-enabled selectivity in aqueous microdroplets
Paper: Non-covalent assembly-enabled selectivity in aqueous microdroplets. Zhiheng Ma, et al. Chem Sci. 2026 Mar 5;17(16). PMC12969873, S1
Possible Homo sapiens genes, matched automatically to the figure's text: IK, DYRK3, GAST, GALNS, PAGR1, TMPRSS11D

Caption: Schematic illustration of (a) possible reaction pathways for HMF conversion under microdroplet conditions. Both reduction and oxidation of HMF are possible due to the coexistence of ˙H and ˙OH, giving rise to a variety of competing products, including 2,5-bis-(hydroxymethyl) furan (BHMF), 2,5-bis (hydroxymethyl) tetrahy-drofuran (BHMTHF), 5-HMTHFF, diformylfuran (DFF) and 2,5-furandicarboxylic acid (FDCA). Because aldehyde hydrogenation is typically more favorable than furan-ring hydrogenation, achieving selective reduction of the furan ring requires locking the aldehyde group as illustrated in the scheme; (b) the experimental setup for the generation and detection of HMF microdroplets
